Reaction: NH3 + Chorismate <-> H2O + 2-Amino-2-deoxyisochorismic acid (SABIO-RK)

Bacillus subtilis: aminodeoxychorismate synthase (EC 2.6.1.85).
  Chorismate + NH3 => 2-Amino-2-deoxyisochorismic acid + H2O; rate law Michaelis-Menten; recombinant; pH 8.5, 37 °C; Km(Chorismate) 0.0003792 ± 5.821e-05 M, concentration(Chorismate) 3.9e-08 to 0.0025 M, concentration(unknown compound) 4e-07 M, kcat 0.004 s^-1, Vmax 1.515e-09 ± 7.8e-11 M s^-1, concentration(NH3) 0.1 M